Ligand: TNF
Organism: Homo sapiens
Protein name: Tumor necrosis factor

Receptors in cell-cell communication lists:
TNFRSF1A (Tumor necrosis factor receptor superfamily member 1A): listed by Baccin 2019 (via LIANA), CellCall (via LIANA), CellChatDB (via LIANA), CellChatDB v2, CellPhoneDB v5, CellTalkDB, Cellinker (via LIANA), ConnectomeDB2025, EMBRACE (via LIANA), Guide to Pharmacology (via LIANA), HPMR (via LIANA), ICELLNET (via LIANA), ICELLNET v2, LIANA consensus, LRdb, NicheNet v1, NicheNet v2, OmniPath ligrecextra, Pavlicev 2017, Qiao 2014, Ramilowski 2015, Raredon 2019, connectomeDB2020, iTALK; TNF signalling; secreted signaling; KEGG: hsa04060; Signaling by Tumor necrosis factor; ligand-receptor; Cytokine: TNF; plasma membrane; secreted ligand; literature supported; stimulation; TNF; PMID 11239407, 19084540, 7852363, 10634209, 14743216, 12887920, 17195449, 33495441, 22801493, 2848815, 2158863, 8182064, 15485837, 23746843, 36179048, 23032187, 22675546, 17151142, 8288897, 19287455, 15173183, 33961781, 8805640, 2170559, 1310388, 20103630, 17145710, 25241761, 33495445, 9568681, 12753742, 24070898, 22099304, 22028622, 24726327, 2170974, 11448951, 23955153, 24980434, 21133840, 19442713, 20080539, 23070005, 26670046, 3034874, 18067990, 25911380, 14732063, 11502070, 1331108, 26186194, 9488135, 27560715, 21724995
TNFRSF1B (Tumor necrosis factor receptor superfamily member 1B): listed by Baccin 2019 (via LIANA), CellCall (via LIANA), CellChatDB (via LIANA), CellChatDB v2, CellPhoneDB v5, CellTalkDB, Cellinker (via LIANA), ConnectomeDB2025, EMBRACE (via LIANA), Guide to Pharmacology (via LIANA), HPMR (via LIANA), ICELLNET (via LIANA), ICELLNET v2, LIANA consensus, LRdb, NicheNet v1, NicheNet v2, OmniPath ligrecextra, Pavlicev 2017, Qiao 2014, Ramilowski 2015, Raredon 2019, connectomeDB2020, iTALK; TNF signalling; secreted signaling; KEGG: hsa04060; Signaling by Tumor necrosis factor; ligand-receptor; Cytokine: TNF; plasma membrane; secreted ligand; literature supported; stimulation; TNF; PMID 11239407, 19084540, 2158863, 7664431, 17195449, 14743216, 11448951, 16170321, 24070898, 7930591, 7852363, 14732063, 8590321, 8182064, 15485837, 19287455, 12040173, 8805640, 9568681, 17151142, 1328224, 1310388, 7966397, 15173183, 9488135, 21081755, 2172983, 15450251, 1655744, 17145710
TNFRSF21 (Tumor necrosis factor receptor superfamily member 21): listed by Baccin 2019 (via LIANA), CellTalkDB, Cellinker (via LIANA), EMBRACE (via LIANA), HPMR (via LIANA), LIANA consensus, LRdb, NicheNet v1, NicheNet v2, OmniPath ligrecextra, Ramilowski 2015, Raredon 2019, connectomeDB2020, iTALK; plasma membrane; secreted ligand; literature supported; stimulation; TNF; PMID 9714541
TRAF2 (TNF receptor-associated factor 2): listed by Baccin 2019 (via LIANA), CellTalkDB, Cellinker (via LIANA), EMBRACE (via LIANA), LIANA consensus, LRdb, NicheNet v1, NicheNet v2, OmniPath ligrecextra, Qiao 2014, Ramilowski 2015, iTALK; literature supported; predicted; PMID 12887920, 30561431, 15485837, 19287455, 21822306, 23955153, 25134449, 19336568, 27098354, 18981220, 25911380, 17145710, 23612498
LTBR (Tumor necrosis factor receptor superfamily member 3): listed by Baccin 2019 (via LIANA), EMBRACE (via LIANA), NicheNet v1, NicheNet v2, OmniPath ligrecextra, Pavlicev 2017, Qiao 2014, Ramilowski 2015, iTALK; putative; PMID 24636534, 8171323
FAS (Tumor necrosis factor receptor superfamily member 6): listed by CellPhoneDB (via LIANA), CellTalkDB, Kirouac 2010 (via LIANA), LIANA consensus, NicheNet v1, OmniPath ligrecextra, Qiao 2014; predicted; PMID 32103204
SLC5A11 (Sodium/myo-inositol cotransporter 2): listed by EMBRACE (via LIANA), LRdb, OmniPath ligrecextra, Ramilowski 2015, iTALK; putative
CELSR2 (Cadherin EGF LAG seven-pass G-type receptor 2): listed by CellPhoneDB (via LIANA), CellTalkDB, LIANA consensus, NicheNet v1; predicted; PMID 32103204
FLT4 (Vascular endothelial growth factor receptor 3): listed by CellPhoneDB (via LIANA), CellTalkDB, LIANA consensus, NicheNet v1; predicted; PMID 32103204
ICOS (Inducible T-cell costimulator): listed by CellPhoneDB (via LIANA), CellTalkDB, LIANA consensus, NicheNet v1; predicted; PMID 32103204
PTPRS (Receptor-type tyrosine-protein phosphatase S): listed by CellPhoneDB (via LIANA), CellTalkDB, LIANA consensus, NicheNet v1; predicted; PMID 32103204
RIPK1 (Receptor-interacting serine/threonine-protein kinase 1): listed by CellPhoneDB (via LIANA), CellTalkDB, LRdb, OmniPath ligrecextra; PMID 32196115, 32103204, 33469115, 12887920, 28506461, 22099304, 23104095, 23955153, 28842570, 21620750, 22028622, 25911380, 17145710, 30988283
TRADD (Tumor necrosis factor receptor type 1-associated DEATH domain protein): listed by CellTalkDB, LIANA consensus, LRdb, OmniPath ligrecextra; inhibition; PMID 32196115, 12887920, 22099304, 30561431, 23955153, 15485837, 17145710, 19287455, 21822306
FFAR2 (Free fatty acid receptor 2): listed by CellPhoneDB (via LIANA), CellTalkDB, LIANA consensus; PMID 32103204
NOTCH1 (Neurogenic locus notch homolog protein 1): listed by CellPhoneDB (via LIANA), CellTalkDB, LIANA consensus; PMID 32103204
VSIR (V-type immunoglobulin domain-containing suppressor of T-cell activation): listed by CellPhoneDB (via LIANA), CellTalkDB, LIANA consensus; PMID 32103204
PTPRZ1 (Receptor-type tyrosine-protein phosphatase zeta): listed by NicheNet v1, Qiao 2014; predicted
SEMA4C (Semaphorin-4C): listed by CellPhoneDB (via LIANA), LIANA consensus
TRPM2 (Transient receptor potential cation channel subfamily M member 2): listed by CellTalkDB, LIANA consensus; PMID 16306129
CALM1 (Calmodulin-1): listed by NicheNet v1; predicted
DAG1 (Dystroglycan 1): listed by NicheNet v1; predicted
FAT1 (Protocadherin Fat 1): listed by NicheNet v1; predicted
NEO1 (Neogenin): listed by NicheNet v1; predicted
NRP1 (Neuropilin-1): listed by NicheNet v1; predicted
PCDH7 (Protocadherin-7): listed by NicheNet v1; predicted
PIK3CB (Phosphatidylinositol 4,5-bisphosphate 3-kinase catalytic subunit beta isoform): listed by NicheNet v1; predicted
PLXNA2 (Plexin-A2): listed by NicheNet v1; predicted
RACK1 (Small ribosomal subunit protein RACK1): listed by NicheNet v1; predicted
RASA3 (Ras GTPase-activating protein 3): listed by NicheNet v1; predicted